Organism: Bacillus anthracis

Member: 7-cyano-7-deazaguanine synthase, gene queC (BA_1359), UniProt Q81TC7, EC 6.3.4.20
  7-carboxy-7-carbaguanine + NH4(+) + 2 ATP => 7-cyano-7-carbaguanine + 2 AMP + 2 diphosphate + 2 H(+) [RHEA:27982]
  7-carboxy-7-carbaguanine + ATP + H(+) => 7-carboxyadenylyl-7-carbaguanine + diphosphate [RHEA:85175]
  7-carboxyadenylyl-7-carbaguanine + NH4(+) => 7-amido-7-carbaguanine + AMP + 2 H(+) [RHEA:85179]
  7-amido-7-carbaguanine + ATP => 7-iminomethyladenylyl-7-carbaguanine + diphosphate [RHEA:85183]
  7-iminomethyladenylyl-7-carbaguanine => 7-cyano-7-carbaguanine + AMP + H(+) [RHEA:85187]
  Cofactors: Zn(2+)
  Function: Catalyzes the ATP-dependent conversion of 7-carboxy-7-deazaguanine (CDG) to 7-cyano-7-deazaguanine (preQ(0)).
  Evidence for the pathway: by sequence model

Pathway: 7-cyano-7-deazaguanine biosynthesis (purine metabolism) in Bacillus anthracis.
